Automatic matches of the figure's words to Homo sapiens gene names (unchecked): PRKAA2, PRKAA1, MAPK10, COG2, PRKAB1, PRKAG3, MAPK9, LDLR, PRKAB2, PRKAG1, PRKAG2, MAPK8, MAPK1, MAPK3

Caption: Mechanism of berberine in regulation of metabolism: 1) Berberine enhances glucose uptake through induction of glycolysis, which is due to inhibition of aerobic respiratory; 2) AMPK activation stimulated by berberine is a consequence of inhibition of mitochondrial function; 3) Berberine suppresses adipogenesis through inhibition of PPARγ and C/EBPα function; 4) Berberine is able to decrease intestinal glucose absorption by inhibition of α-glucosidase; 5) Berberine up-regulates LDL receptor (LDLR) expression through increasing LDLR mRNA, which is related to inactivation of ERK and activation of JNK pathway.
Paper: Traditional Chinese Medicine in Treatment of Metabolic Syndrome. Jun Yin, et al. Endocr Metab Immune Disord Drug Targets. ;8(2):99-111. PMC2467395, Fig. 4
Pathway figure: Traditional Chinese Medicine in Treatment of Metabolic Syndrome.
